Pathway: protoporphyrin-IX biosynthesis
Organism: Clostridium tetani (strain Massachusetts / E88)

Class: Porphyrin-containing compound metabolism

Sub-pathway: 5-aminolevulinate from L-glutamyl-tRNA(Glu)
Step 1 of 2: Glutamyl-tRNA reductase, gene hemA (CTC_00725), UniProt Q897K9, EC 1.2.1.70
  (S)-4-amino-5-oxopentanoate + tRNA(Glu) + NADP(+) = L-glutamyl-tRNA(Glu) + NADPH + H(+) [RHEA:12344]
  Evidence for the pathway: by sequence model
Step 2 of 2: Glutamate-1-semialdehyde 2,1-aminomutase, gene hemL (CTC_00730), UniProt Q897K4, EC 5.4.3.8
  (S)-4-amino-5-oxopentanoate = 5-aminolevulinate [RHEA:14265]
  Cofactors: pyridoxal 5'-phosphate
  Location: Cytoplasm
  Evidence for the pathway: by sequence model
